Putative genes and their expression patterns in the biosynthetic pathway of astaxanthin in H
Comparative transcriptome analysis of a long-time span two-step culture process reveals a potential mechanism for astaxanthin and biomass hyper-accumulation in Haematococcus pluvialis JNU35. Luodong Huang, et al. Biotechnol Biofuels. 2019;12:18. PMC6348685, F4

Schematic diagram of putative genes and their expression patterns in the biosynthetic pathway of astaxanthin in H. pluvialis JNU35. Genes’ expression patterns of each enzyme are represented by heat map (as FPKM). The upregulated genes in different time-points are indicated in red, downregulated ones are indicated in green, and no significant changes are shown in black. Each of the boxes shows the transcriptional regulation at the eight time-points. The full annotations of the corresponding genes are given in Additional file : Table S4

Candidate Homo sapiens genes, from OCR of the figure and alias matching: FDPS, DHDDS, COMA
